Organism: Synechococcus elongatus (strain ATCC 33912 / PCC 7942 / FACHB-805) (Anacystis nidulans R2)

Sub-pathway: precorrin-2 from uroporphyrinogen III
Step 1 of 1: Uroporphyrinogen-III C-methyltransferase, gene cobA (Synpcc7942_0271), UniProt P42451, EC 2.1.1.107
  uroporphyrinogen III + 2 S-adenosyl-L-methionine => precorrin-2 + 2 S-adenosyl-L-homocysteine + H(+) [RHEA:32459]
  Function: Catalyzes the two successive C-2 and C-7 methylation reactions involved in the conversion of uroporphyrinogen III to precorrin-2 via the intermediate formation of precorrin-1. It is a step in the biosynthesis of both cobalamin (vitamin B12) and siroheme.
  Evidence for the pathway: by similarity

Pathway: siroheme biosynthesis (porphyrin-containing compound metabolism) in Synechococcus elongatus (strain ATCC 33912 / PCC 7942 / FACHB-805) (Anacystis nidulans R2).
